Reaction: isobutanol (MNXM5188) [side 1] = isobutanol (MNXM5188) [side 2]
Mass and charge balanced. Transport between compartments.
Compounds:
- isobutanol (MNXM5188; chebi:46645), C4H10O, charge 0, SMILES CC(C)CO

The same reaction in each source database:
- BiGG: Isobutyl alcohol C4H10O [model boundary] = Isobutyl alcohol C4H10O [extracellular]
- BiGG: Isobutyl alcohol C4H10O [extracellular] = Isobutyl alcohol C4H10O [cytosol]
- BiGG: Isobutyl alcohol C4H10O [mitochondrion] = Isobutyl alcohol C4H10O [cytosol]
- ModelSEED: Isobutyl alcohol [inside] = Isobutyl alcohol [outside]

Names: Isobutyl alcohol exchange; Isobutyl alcohol transport extracellular; Isobutyl alcohol transport mitochondrial; isobutyl alcohol transport (extracellular); IBUTOHt; isobutyl alcohol transport; isobutyl alcohol transport (mitochondrial); IBUTOHtm

Source identifiers: BiGG EX_ibutoh_e, BiGG IBUTOHt, BiGG IBUTOHtm, ModelSEED rxn13319, ModelSEED rxn13320
MetaNetX MNXR100780
